SNCB: innate immunity interactions
Curated in InnateDB. Organism: Homo sapiens.

- SNCB interacts with ELK1 (physical association). anti bait coimmunoprecipitation, neuroblastoma cell line, PMID 11279280